Reaction: H2O + N-Acylsphingosine <-> Fatty acid + Sphingosine (SABIO-RK)

Mus musculus: ceramidase (EC 3.5.1.23), Asah2 (Q9JHE3). Source: Purification and characterization of a neutral ceramidase from mouse liver. A single protein catalyzes the reversible reaction in which ceramide is both hydrolyzed and synthesized (PMID 10652340).
  N-Acylsphingosine + H2O => Fatty acid + Sphingosine; tissue liver; rate law Michaelis-Menten; pH 7.5, 37 °C; Vmax 0.000485 mol s^-1 g^-1, Km(N-Acylsphingosine) 2.23e-05 M
  N-Acylsphingosine + H2O => Sphingosine + Fatty acid; tissue liver; rate law Michaelis-Menten; pH 7.5, 37 °C; Vmax 6e-05 mol s^-1 g^-1, Km(N-Acylsphingosine) 7.14e-05 M
  H2O + N-Acylsphingosine => Fatty acid + Sphingosine; tissue liver; rate law Michaelis-Menten; pH 7.5, 37 °C; Km(N-Acylsphingosine) 4.66e-05 M, Vmax 7.833e-05 mol s^-1 g^-1
  N-Acylsphingosine + H2O => Sphingosine + Fatty acid; tissue liver; rate law Michaelis-Menten; pH 7.5, 37 °C; Vmax 8.333e-06 mol s^-1 g^-1, Km(N-Acylsphingosine) 0.000242 M
  N-Acylsphingosine + H2O => Sphingosine + Fatty acid; tissue liver; concentration(N-Acylsphingosine) 5e-06 M, specific enz. activity 2e-09 katal l^-1, IC50(Sphingosine) 0.00039 M, concentration(Sphingosine) 0 to 0.001 M
  N-Acylsphingosine + H2O => Sphingosine + Fatty acid; tissue liver; inhibited by Sphinganine; IC50(Sphinganine) 0.00061 M, concentration(Sphinganine) 0 to 0.001 M, concentration(N-Acylsphingosine) 5e-06 M, specific enz. activity 2e-09 katal l^-1
  H2O + N-Acylsphingosine => Sphingosine + Fatty acid; tissue liver; inhibited by N-Oleoylethanolamine; specific enz. activity 2e-09 katal l^-1, IC50(N-Oleoylethanolamine) 0.0009 M, concentration(N-Acylsphingosine) 5e-06 M, concentration(N-Oleoylethanolamine) 0 to 0.001 M